Caption: Brassinolide biosynthetic pathway and brassinosteroid content of tomato lines. Brassinosteroid amounts, in nanograms per kilogram fresh weight, of D, dx, and 35S∷D plants are shown in white, gray, and black boxes, respectively. nd, not detected, i.e., the BR concentration was below the detection limit.
Paper: The tomato DWARF enzyme catalyses C-6 oxidation in  brassinosteroid biosynthesis. Gerard J. Bishop, et al. Proc Natl Acad Sci U S A. 1999 Feb 16;96(4):1761-1766. PMC15587, Figure 4
Pathway figure: Brassinolide biosynthetic pathway and  brassinosteroid content of tomato lines
